trichloroethanol glucoside (cpd25784) in ModelSEED biochemistry

formula C8H13Cl3O6, charge 0, mass 310.0; SMILES OC[C@H]1O[C@@H](OCC(Cl)(Cl)Cl)[C@H](O)[C@@H](O)[C@@H]1O; InChIKey JMIZQJXRDKPSKP-XUUWZHRGSA-N

MetaCyc CPD-9676

Formed in:
- Trichloroethanol + UDP-GLUCOSE <=> UDP + H+ + trichloroethanol glucoside (rxn25399)
- UDP-glucose + Trichloroethanol <=> UDP + H+ + trichloroethanol glucoside (rxn37407)